Organism: Escherichia coli O6:K15:H31 (strain 536 / UPEC)

Member: Anhydro-N-acetylmuramic acid kinase, gene anmK (ECP_1586), UniProt Q0THI8, EC 2.7.1.170
  1,6-anhydro-N-acetyl-beta-muramate + ATP + H2O = N-acetyl-D-muramate 6-phosphate + ADP + H(+) [RHEA:24952]
  Evidence for the pathway: by sequence model
Member: N-acetylmuramic acid 6-phosphate etherase, gene murQ (ECP_2450), UniProt Q0TF40, EC 4.2.1.126
  N-acetyl-D-muramate 6-phosphate + H2O = N-acetyl-D-glucosamine 6-phosphate + (R)-lactate [RHEA:26410]
  Evidence for the pathway: by sequence model

Pathway: 1,6-anhydro-N-acetylmuramate degradation (amino-sugar metabolism) in Escherichia coli O6:K15:H31 (strain 536 / UPEC).
